A compound

Properties
- Formula: C4H6N2
- Exact mass: 82.0531
- Mol weight: 82.10

This compound is 4-Methylimidazole.
KEGG compound C19262

Cross-references
- CAS: 822-36-6
- PubChem: 124489934
- PDB-CCD: 4MZ[PDBj]
